PRDX3: innate immunity interactions
Curated in InnateDB. Organism: Homo sapiens.

Complex of 3 interactors (physical association). coimmunoprecipitation, fibroblast, kidney, PMID 12492477
Complex of 6 interactors (physical association). anti tag coimmunoprecipitation, epithelial cell, embryonic kidney cell line, PMID 21903422
IL7R interacts with PRDX3 (physical association). anti bait coimmunoprecipitation, CD4-positive helper T cell, PMID 20167604
MAP3K13 physically interacts with PRDX3 (physical interaction). coimmunoprecipitation, fibroblast, kidney, PMID 12492477; two hybrid, PMID 12492477